# Cagg_3094 regulon

Organism: Chloroflexus aggregans DSM 9485
Source: RegPrecise 3
Regulator type: Transcription factor
Size: 6 genes in 1 operons
Method: comparative genomics reconstruction; positions are relative to the first gene's start codon

Regulated operons:
- Cagg_3094-COG1804-mvaB-hyuA-hyuB-chp. Sites: ATATTGTATACAATCT at -138 (score 5.7); AAATTGTATACATCAG at 6 (score 5.1). Genes: Cagg_3094: Transcriptional regulator, GntR family; COG1804 (Cagg_3093): Predicted acyl-CoA transferases/carnitine dehydratase; mvaB (Cagg_3092): Hydroxymethylglutaryl-CoA lyase (EC 4.1.3.4); hyuA (Cagg_3091): N-methylhydantoinase A (EC 3.5.2.14); hyuB (Cagg_3090): N-methylhydantoinase B (EC 3.5.2.14); chp (Cagg_3089): N-carbamoylsarcosine amidase( EC:3.5.1.59 ).

Biological process: Creatinine utilization
Regulator family: GntR/Others
Regulator locus tag: Cagg_3094
Regulog: Cagg_3094 - Chloroflexia
